Relations of Homo sapiens MPRIP in Comparative Toxicogenomics Database, through Pathway Commons
Gene-to-gene relations here were derived automatically, often by joining two papers through a shared chemical. They need not mean that one gene acts on the other.

MPRIP has its expression controlled by NOG [PMID 27188386].
MPRIP is affected by 2,4,6-tribromophenol [PMID 31675489]; 3,3',5,5'-tetrabromobisphenol A [PMID 31675489]; 4,4'-sulfonyldiphenol [PMID 31601247]; Aflatoxin B2 alpha [PMID 30157460]; FR900359 [PMID 37730182]; Lactic Acid [PMID 30851411]; N(alpha)-methyl-L-tryptophan [PMID 31054353]; Resveratrol [PMID 18089832]; Vitamin E [PMID 19244175]; acrolein [PMID 32699268]; aflatoxin B1 [PMID 22100608, 30157460]; all-trans-retinoic acid [PMID 33167477]; alpha-pinene [PMID 32699268]; benzo[a]pyrene [PMID 30157460, 32234424]; benzo[a]pyrene diol epoxide I [PMID 19150397]; benzo[e]pyrene [PMID 30157460]; bisphenol A [PMID 31601247]; bisphenol F [PMID 34186270]; caffeine [PMID 35688186]; calcitriol [PMID 21592394]; cannabidiol [PMID 30096889]; cisplatin [PMID 19561079]; cobalt dichloride [PMID 19320972]; coumarin [PMID 35688186]; crotonaldehyde [PMID 20471460].
MPRIP is affected by decabromodiphenyl ether [PMID 31675489]; dicrotophos [PMID 28302478]; disodium selenite [PMID 18175754]; dorsomorphin [PMID 27188386]; fonofos [PMID 22847954]; fulvestrant [PMID 31601247]; methapyrilene [PMID 30157460]; ochratoxin A [PMID 22124623]; ozone [PMID 32699268]; paracetamol [PMID 21420995]; parathion [PMID 22847954]; perfluorononanoic acid [PMID 25812627]; perfluorooctane-1-sulfonic acid [PMID 25812627]; perfluorooctanoic acid [PMID 25812627]; quercetin [PMID 35688186]; sunitinib [PMID 31533062]; terbufos [PMID 22847954]; testosterone [PMID 21592394, 33359661]; trichostatin A [PMID 24935251, 26272509, 27188386]; tunicamycin [PMID 22378314]; valproic acid [PMID 23179753, 25979313, 26272509, 27188386, 28001369]; volatile organic compound [PMID 32699268].